OR7G1 (Homo sapiens): relations recorded in Comparative Toxicogenomics Database

OR7G1 is affected by benzo[a]pyrene [PMID 27901495]; cadmium atom [PMID 35301059]; valproic acid [PMID 29154799].